Curated chemical-gene interactions, Comparative Toxicogenomics Database
Organism: Homo sapiens

The compound affects the expression of mRNA:
- A2M, AARS1, ABCA6, ABCB1, ABCB6, ABCC2, ABCG2, ABHD3, ABHD5, ABI1, ABL2, ABLIM2, ABTB2, ACADL, ACBD3, ACKR3, ACO1, ACTA2, ACVR1, ACY1, ADAM17, ADAT2, ADD3, ADGRA3, ADGRG1, ADM, ADORA2B, ADSS1, ADSS2, AEN, AGA, AGL, AGO2, AGPAT1, AHCYL1, AHSG, AIFM1, AJUBA, AKAP12, AKAP17A, AKR1A1, AKR7A2, ALAS1, ALDH3A2, ALG14, ALG8, ALPP, AMMECR1L, AMPD3, ANAPC10, ANAPC5, ANGPTL3, ANK3, ANKRD1, ANXA1, ANXA8, AP1B1, AP2M1, APBA3, APBB1IP, APRT, AQP11, AR, AREG, ARF6, ARFGAP3, ARG2, ARHGAP5, ARHGEF5, ARID5A, ARL4A, ARL4C, ARL5B, ARL8A, ARPC1B, ARSL, ASAP2, ATF3, ATF4, ATG12, ATP13A3, ATP1A2, ATP2B1, ATP5F1A, ATP5MC1, ATP5MK, ATP6V0A1, ATP6V1E2, AUH, AVEN, AVPI1, AXIN1, AZIN1, B3GNT5, B4GALT3, B4GAT1, BACH1, BANP, BATF3, BBC3, BBS10, BCAR1, BCAR3, BCAS2, BCL10, BDKRB2, BEX3, BHLHE41, BLCAP, BLOC1S6, BMI1, BOLA1, BORCS5, BRAF, BRCA1, BTNL8, BUD31, BRIX1, BYSL, C1GALT1C1, C3, CA9, CABLES1, CALM1, CALM2, CALML4, CAMK2N1, CARD6, CARS2, CASP1, CASP3, CBR4, CBX7, CBY1, CCDC59, CCDC85B, CCL20, CCN5, CCNB1IP1, CCND2, CCNYL1, CCRL2, CD24, CD44, CD55, CD99L2, CDC27, CDC34, CDC37L1, CDC42EP2 (PMID 19159669)
- CDC42EP3, CDC45, CDC73, CDK7, CDR2, CDT1, CDV3, CEBPG, CELF1, CENPM, CENPS, CFH, CFHR3, CFLAR, CGN, CGRRF1, CHAF1A, CHAF1B, CHIC2, CHMP2B, CHST11, CHST9, CLDN12, CLIC4, CLIP1, CLK1, CLK3, CLRN3, CMTM6, CNBP, CNKSR3, CNNM4, CNPY2, COL12A1, COPS2, COQ10B, COQ4, COQ6, CORO2A, COX18, COX7B, CP, CPB2, CPEB4, CPS1, CPT2, CRBN, CREB5, CREBBP, CRIP2, CRTC2, CRYBG2, CRYZ, CSNK1E, CSRP2, CSTF3, CTDSPL, CTH, CTNNAL1, CUX2, CX3CL1, CXCL8, CXXC5, CYB561D2, CYP3A4, CYP3A5, CYP3A7, CYTH3, DAB2, DAGLA, DAP, DBN1, DCAF6, DCN, DCUN1D5, DDB2, DDIT3, DDIT4, DDX10, DDX51, DEFB1, DEFB103A, DERA, DHRS9, DIAPH2, DLC1, DNAJA2, DNAJB5, DNAJB9, DNAJC12, DNAJC2, DNTTIP1, DOLK, DSG2, DTYMK, DUSP1, DUSP5, DUSP6, DUT, DVL1, DYNLL2, DYRK2, DYRK3, E2F5, EFEMP1, EFL1, EFNB1, EHD1, EID2, EIF1, EIF1B, EIF3J, ELF3, EMC8, EMP1, EMP2, ENDOD1, EPHX1, EPM2AIP1, EPS8, EREG, ERRFI1, ETV5, EXO1, EZR, F3, F8A1, FA2H, FAHD1, FAIM, FANCA, FASTKD5, FBXO32, FBXO34, FBXO9, FEM1B, FEM1C, FH, FHL2, FIP1L1, FIS1, FKBP11, FKBP5, FKBP9, FLCN, FN1, FNBP4, FOXC1, FOXJ3, FOXK2 (PMID 19159669)
- FST, FSTL1, FUCA2, FZD4, G0S2, GAB2, GADD45A, GALK1, GALNT11, GARS1, GAS6, GATA6, GBE1, GCA, GCLM, GCSH, GEM, GEMIN2, GGCX, GGH, GINS2, GK, GLA, GLB1, GLT8D1, GNB1L, GNL3, GPAA1, GPAT3, GPER1, GPM6B, GPR88, GPSM1, GRK5, GRPEL2, GSTZ1, GTF2E2, GTF2F2, GTF3C4, GTPBP10, H2AX, H3-3A, HABP4, HAT1, HAUS7, HBEGF, HCP5, HDAC6, HECA, HERC3, HERPUD1, HINT3, HIVEP2, HKDC1, HLCS, HLF, HMOX1, HNMT, HOMER1, HSD3B1, HSPA13, HSPA1A, HSPBAP1, HSPE1, HTRA1, HUS1, HYAL1, HYI, IBTK, ICAM1, ID3, IDH2, IDH3G, IER3, IFI30, IFIT2, IFITM2, IFITM3, IFNLR1, IFRD1, IGF1, IGFBP3, IL1B, IL1R1, IL1R2, IL33R, IL6, IMPA2, INPP5D, INSIG2, INTS12, IQCB1, IRF1, ISG20, ITCH, ITGB1BP1, ITIH2, ITPKA, JAG1, JMY, JUN, KANK2, KAT14, KCMF1, KCNJ16, KCTD9, KDM3A, KHDRBS3, KIF2A, KIF5B, KIF9, KLF11, KLF6, KLHL21, KLHL29, KPNA4, KRT6C, KRT8, LACTB2, LAMB1, LAMTOR3, LAPTM4B, LARP6, LDHA, LDLR, LENG1, LEPROT, LGALS4, LGALSL, LGTN, LHFPL2, LIG1, LIMA1, LIMS1, NEURL3, LIPC, LMCD1, LONRF3, LRG1, LSM3, LSM4, LY6E, LYAR, LYRM2, LYST, MAFF, MAFG, MAFK, MAGED1, MAGEF1 (PMID 19159669)
- MAN2B2, MAP1LC3B, MAP3K6, MAP4K5, MAPK8, MAPRE1, MARCHF7, MCCC1, MCM2, MCM3, MCM5, MCM6, MCM7, MDM4, ME3, MED10, MED13L, METRNL, METTL1, METTL8, MEX3B, MEX3C, MGP, MGST2, MGST3, MICA, MICALL1, MKRN2, MLYCD, MMP1, MMP10, MMP3, MORC2, MORC3, MOSPD1, MPG, MRPL23, MRPL28, MRPL50, MRPS6, MSC, MSH2, MSH6, MSX1, MTERF3, MYBL2, MYC, MYCBP, MYCBP2, MYL6, MYNN, MYO1E, N4BP2L2, N4BP3, NAA50, NACC2, NADSYN1, NAP1L1, NARF, NASP, NAT8, NCK1, NDRG1, NDUFA9, NDUFB2, NDUFB3, NDUFC2, NDUFS6, NEB, NECTIN4, NFIL3, NFKBIE, NFYB, NIF3L1, NIP7, NIPSNAP3A, NKIRAS1, NLE1, NLK, NMD3, NNMT, NOB1, NOL8, NPC1, NPR3, NR1D1, NR1D2, NR1I3, NRBF2, NRG1, NSRP1, NTN4, NUDCD1, NUDT1, NUDT4, NUDT5, NUPR1, NXT1, OASL, OAZ2, OCLN, ODC1, OGFOD1, OGFRL1, OLFML3, OMA1, ORAI3, OSBPL5, OTC, PACSIN3, PAK1IP1, PALS2, PANX1, PAPOLG, PAQR5, PARP1, PAWR, PCDHB11, PCDHB2, PCGF1, PCNA, PCSK6, PCTP, PDCD2L, PDCD5, PDIA3, PDIA4, PDIA5, PDSS2, PDZK1, PELO, PEPD, PER2, PEX13, PFDN2, PGAM1, PGK1, PGM2L1, PGM3, PHAX, PHF13, PHF3, PHKA2, PHKB, PIGV, PIM1, PKIA, PKIB, PLEKHB2, PLEKHG3 (PMID 19159669)
- PLEKHO1, PLIN2, PLK2, PLK3, PLS1, PLSCR1, PLSCR4, PLXDC2, PLXNB1, PMAIP1, PMP22, PMPCA, PNRC2, POLA2, POLD1, POLD4, POLR1H, POLR2H, POLR2L, POLR3C, POMGNT1, PON1, PON2, POP5, POR, PORCN, PPARG, PPIC, PPP1R15A, PPP1R15B, PPP2CB, PPP2R2A, PPP2R3A, PPP3CC, PPP4R2, PPRC1, PRDX3, PRDX4, PRELID3A, PRELID3B, PRG4, PRKAG2, PROS1, PRPF18, PRPF39, PRSS23, PSD4, PSMC3IP, PSMD14, PTPN21, PTPRH, PUSL1, PXK, PZP, QDPR, RAB13, RAB18, RAB32, RAB5A, RAB8B, RAB9A, RABGGTB, RAD54L2, RAI14, RAP1B, RASAL2, RASD1, RASSF7, RBBP7, RBBP8, RBM18, RBM24, RBM33, RBM39, RBM7, RBMX, RBX1, RCHY1, RCL1, RCN2, RFC4, RFFL, RGCC, RGS16, RGS4, RGS9, RHEB, RHOB, RHOBTB3, RIOX2, RIPK2, RIT1, RLF, RNASE4, RND3, RNF103, RNF138, RNF149, RNF19B, RNF2, RNPEP, ROM1, RP9, RPA1, RPA3, RPF2, RPIA, RPN2, RPS27L, RPS6KB1, RRAD, RRAGC, RRAGD, RRAS2, RRM1, RRM2, RRP1, RRP12, RRP15, RSL1D1, RSRC2, RTN4IP1, RTTN, RUSC2, RYBP, S100A10, S100A14, S100A16, S100A8, S100P, SAA4, SARS1, SAT1, SAT2, SDCBP, SDF2L1, SDHAF3, SDHC, SEC61G, SECISBP2, SEM1, SEMA3E, SENP5, SERPINA7, SESN2, SETMAR, SFSWAP, SFT2D2, SGMS1, SH3BGRL (PMID 19159669)
- SH3BP5, SH3GLB1, SHC1, SIDT2, SIK1, SIRT1, SIVA1, SKAP1, SLC16A2, SLC17A3, SLC19A2, SLC19A3, SLC20A1, SLC22A15, SLC22A3, SLC22A9, SLC25A38, SLC27A3, SLC2A1, SLC30A1, SLC39A8, SLC3A2, SLC41A2, SLC6A16, SLCO2B1, SLFN5, SLK, SMAD2, SMNDC1, SMO, SMOX, SMYD2, SNAI2, SNAPC1, SNRNP35, SNRPE, SNW1, SNX16, SNX9, SOCS2, SOCS6, SOWAHC, SPA17, SPAG16, SPARC, SPEN, SPHK1, SPINK1, SPIRE1, SPPL2A, SPRY2, SPTBN1, SRFBP1, SRPK2, SRPX2, SRSF7, SRXN1, SS18L2, ST3GAL1, STAM, STARD3NL, STC2, STK24, STK40, STX1A, STX4, SULF2, SUMF1, SUMO3, SUPV3L1, SWAP70, TAF13, TAF1D, TALDO1, TARS1, TARS2, TBC1D15, TBC1D16, TBC1D2B, TBCA, TBPL1, TCEA1, TCEA3, TCEAL8, TCF4, TCP11L2, TCTN1, TDG, TESK1, TEX11, TFPI, TFPI2, TGDS, TGIF1, THBD, THRA, THYN1, TICAM1, TIMELESS, TIPARP, TK1, TLE2, TLE5, TLR2, TM4SF19, TM9SF1, TM9SF2, TMEM106C, TMEM129, TMEM161B, TMEM187, TMEM205, TMEM45A, TMEM51, TMEM98, TMF1, TMOD3, TMPRSS2, TMPRSS6, TNFAIP2, TNFAIP3, TNFRSF12A, TNFRSF14, TNFRSF21, TNFSF10, TNFSF11, TOMM40L, TP53BP2, TP53INP1, TP53TG1, TRADD, TRAPPC6B, TRIB1, TRIB3, TRIM25, TRMU, TSC22D1, TSLP, TSPAN13, TSPAN4, TSPO, TSPYL4, TSSC4, TTC3, TTC7B, TUBE1, TUBGCP4, TUFT1, TXNL1, TYMS (PMID 19159669)
- UAP1, UBA7, UBD, UBE2H, UBXN8, UCHL3, UCK2, UFC1, UGCG, UGT2B10, UGT2B11, UGT2B15, UGT2B7, UIMC1, UNC5B, UPP1, USP12, USP3, USP32, UVRAG, VAMP4, VAMP8, VCX2, VCX3A, VDAC2, VEGFA, CHMP3, VPS37A, VPS37B, VRK2, WAC, WDHD1, WDR12, WDR48, WDR5, WNT5A, WWTR1, XPO1, XPOT, YAF2, YARS1, YY1AP1, ZBED1, ZBED3, ZBTB17, ZBTB2, ZCCHC7, ZDHHC12, ZFAND2A, ZFP36L1, ZMYM5, ZNF133, ZNF217, NOAZFP, ZNF354A, ZNF354B, ZNF385D, ZNF410, ZNF550, ZNF593, ZNF622, ZNF639, ZNF777, ZPR1, ZRANB1, ZSCAN29, ZZZ3 (PMID 19159669)
- AKR1B1, AKR1B10, AKR1C6P, CCN1, CNN1, CRP, CYB5A, CYP2C19, CYP4F3, E2F7, FASLG, FOXN4, G6PC1, HYAL4, IGFBP1, ITPR1, KRT23, LAMA4, LRRC32, MARCHF4, MYRIP, NR1I2, PRODH2, RAB3C, SCRN1, SLC26A4, SLC27A2, SLC37A2, SPP1, STYK1, TLE6, TSKU (PMID 19084549)
- CYP7A1 (PMID 15629111)

The compound results in increased expression of mRNA:
- ABCB11, ABHD3, AKR1D1, ALAS1, AMN1, ANK2, BDKRB1, CA12, CCDC116, CD14, CNIH3, CX3CR1, CYP24A1, CYP2A7, CYP3A7, DHRS9, DUOXA1, FABP4, FBXW10, FBXW10B, FUT1, GARS1, GDPD1, GLT1D1, HDGFL3, HMOX1, IL1B, ITPKA, KCNE2, LEMD1, LOXL2, LRRC8C, MYC, MYH13, MYH2, NR1I3, PER2, PER3, POR, PPIL6, PSD2, SGK2, SLC3A2, SLC51B, SLC5A11, SLC7A11, SLCO2A1, STC2, TNFSF11, TRIM31, TRIM9, TRPM8, UGT1A1, UNC5B, UPP1, YARS1 (PMID 19084549)
- AHR, CYP2B10, CYP2B9, CYP2C37, CYP2C55, GSTM1, MEG3, MIRG, MEG8, SULT1D1P (PMID 28541575)
- CYP26B1, CYP2A13, CYP2F1, CYP7A1, CYP7B1, EPHX1, UGT2B15 (PMID 22258563)
- DIO1, SULT1A1, SULT2A1, UGT2B7 (PMID 39909212)
- ABCB1, ABCC2, ABCG2 (PMID 16837569)
- CYP1A2, CYP2C8, PPARA (PMID 19118567)
- CYP2B6, CYP2C19, CYP2C9 (PMID 15629111)
- DEPP1, INHBE, NUPR1 (PMID 17175557)
- PDCD4, TNFAIP3, TPD52 (PMID 21873647)
- PNPLA3, SCD (PMID 27180240)
- S100A8, S100A9 (PMID 28138970)
- CYP1A1 (PMID 16354159)
- CYP2A6 (PMID 11038160)
- CYP3A4 (PMID 10219967)
- CYP3A5 (PMID 10696073)
- GSTA1 (PMID 16608920)
- IGFBP1 (PMID 12659874)
- TMPRSS2 (PMID 32808185)

The compound results in decreased expression of mRNA:
- ADH1A, ADH1B, ADH4, ADH6, ARHGDIB, BLMH, C9, CAPSL, CAT, CCN2, CCR7, CGN, COL4A4, CTNNA3, CTTNBP2, CYP4A11, CYP8B1, DNAJC15, DNM3, EDN1, FAIM, GIMAP7, GSTA1, GSTA2, GSTA3, GSTA4, GSTA5, H1-5, HOXA7, KCTD16, KL, LRRTM3, PDE6C, PNMT, POSTN, PPP1R14C, RSPO1, SAMD11, SLC14A1, SLC3A1, STAC2, SULT1E1, SYT8, TNNI2, UGT2B10, UGT2B11, UGT2B15, UGT2B17, UGT2B28, UGT2B4, UGT2B7, UTS2B, VIL1, ZBED2, ZNF541 (PMID 19084549)
- ABCB11, ABCC6, POU2F1, SLC10A1, SLC22A7, SLCO1B3, SLCO2B1 (PMID 16837569)
- G6PC1, PCK1, SCD, SREBF1 (PMID 21768169)
- ASNS, TAGLN (PMID 17175557)
- ACE2 (PMID 32808185)
- MIR122 (PMID 22815988)
- PDCD4 (PMID 21873647)
- SULT1B1 (PMID 22258563)

The compound results in increased expression of protein:
- ABCC3, ABCC6, ACY1, ADH4, AKR1B10, AKR1C2, AKR1C3, ANXA6, APOC4, BDH1, CYP2A6, CYP2C19, CYP2C8, CYP2C9, CYP3A5, CYP3A7, DARS1, DLST, EPRS1, GLDC, GRB14, HSD17B12, ITGA1, KNG1, LMAN1, OGDH, P4HB, POR, RETSAT, SLC10A1, SLC27A2, SLC51A, SLC51B, SLCO2B1, TOMM70, TTPA, UGT1A3, UGT1A6, UGT2B10, UGT2B11, UGT2B15 (PMID 35881160)
- ALDH1A1, CYP1A2, CYP2B10, CYP2C29, CYP2C55, CYP3A11, EPHX1, FMO5, GSTM1, GSTM2, UGT2B34 (PMID 28541575)
- ABCB1, ABCC2, ABCG2 (PMID 16837569)
- CES1, CES2, CYP3A4 (PMID 10640517)
- CYP2B6 (PMID 12571232)

The compound results in decreased expression of protein:
- ABCB4, ACAA2, ADH1A, AK4, ALDH1B1, ALDH1L1, ALMS1, CALHM3, CAPN2, CBR1, CYP2D6, DDX21, EEF1D, FAM162A, GCDH, GPX1, HMGCS2, HSP90AA1, HTATIP2, KYNU, NAXE, NDRG2, NDUFS5, NECAP2, NIF3L1, PALMD, PGM1, PIPOX, PPA1, PREP, PRKCSH, PRUNE1, SEC16A, SIRT2, TGM1, TTLL12, UPB1 (PMID 35881160)
- ALDH8A1, ALDH9A1, EPHX2, GSTP1, GSTT3, GSTZ1, MAOB, UGT1A6 (PMID 28541575)
- GSTA1, GSTM1 (PMID 7986210)

The compound results in increased activity of protein:
- CYP2C19, CYP2C9 (PMID 19328226)
- CYP3A4, NR1I2 (PMID 12065438)
- CYP1A2 (PMID 19118567)
- CYP2A6 (PMID 11038160)
- CYP2B6 (PMID 14977870)
- NR1I3 (PMID 15272053)
- UGT1A4 (PMID 19845433)

The compound results in decreased activity of protein:
- CYP1A2, CYP2C9, CYP2D6, CYP3A4 (PMID 19909766)
- ABCB1 (PMID 18408562)
- CYP19A1 (PMID 17959350)
- NR1I3 (PMID 23015691)
- SLC2A1 (PMID 10590023)

The compound affects the expression of protein:
- ACSF2, ALDH7A1, CFB, CYP2E1, HPX, NARS1, TPMT (PMID 35881160)

The compound results in increased phosphorylation of protein:
- MAPK1, MAPK3, MDM2 (PMID 19751709)
- PRKAA1 (PMID 22815988)

The compound affects the localization of protein:
- CYP2B6 (PMID 24878338)
- NR1I3 (PMID 23439660)

The compound results in increased activity of mRNA:
- CYP2C9, CYP3A4 (PMID 19202563)

The compound results in increased expression of mRNA alternative form:
- CYP3A4 (PMID 21998292)
- RTL1 (PMID 28541575)

The compound results in increased expression of:
- CYP3A4 (PMID 33263786)

The compound results in increased secretion of protein:
- IGFBP1 (PMID 12659874)

The compound affects the localization of protein mutant form:
- NR1I3 (PMID 30364229)

Interactions in context:
- [NR1I2 protein co-treated with NR1I3 protein] affects the reaction [the compound results in increased expression of AHR mRNA] (PMID 28058446)
- the compound promotes the reaction [Valproic Acid results in decreased activity of CYP19A1 protein] (PMID 17959350)
- [Methylcholanthrene co-treated with Rifampin co-treated with the compound] results in increased expression of CYP1A1 mRNA (PMID 24999631)
- Meclizine inhibits the reaction [[the compound results in increased activity of NR1I3 protein] which results in increased expression of CYP1A2 mRNA] (PMID 15272053)
- [the compound results in increased activity of NR1I3 protein] which results in increased expression of CYP1A2 mRNA (PMID 15272053)
- [Celsior co-treated with the compound] results in increased expression of CYP2A6 mRNA (PMID 15448115)
- Meclizine inhibits the reaction [[the compound results in increased activity of NR1I3 protein] which results in increased expression of CYP2B10 mRNA] (PMID 15272053)
- [the compound results in increased activity of NR1I3 protein] which results in increased expression of CYP2B10 mRNA (PMID 15272053)
- benzyloxycarbonylleucyl-leucyl-leucine aldehyde inhibits the reaction [the compound results in increased expression of CYP2B6 mRNA] (PMID 24224465)
- [Celsior co-treated with the compound] results in increased expression of CYP2B6 mRNA (PMID 15448115)
- Dexamethasone promotes the reaction [NR3C1 protein affects the reaction [NR1I2 protein promotes the reaction [the compound results in increased expression of CYP2B6 mRNA]]] (PMID 12695351)
- Dexamethasone promotes the reaction [the compound results in increased expression of CYP2B6 mRNA] (PMID 12695351)
- Estradiol inhibits the reaction [the compound results in increased expression of CYP2B6 mRNA] (PMID 21768169)
- Ketoconazole inhibits the reaction [the compound results in increased expression of CYP2B6 mRNA] (PMID 16608920)
- lactacystin inhibits the reaction [the compound results in increased expression of CYP2B6 mRNA] (PMID 24224465)
- NR1I2 protein affects the reaction [the compound results in increased expression of and results in increased activity of CYP2B6 protein] (PMID 12695351)
- NR1I2 protein promotes the reaction [the compound results in increased expression of CYP2B6 mRNA] (PMID 12695351)
- NR1I3 mutant form inhibits the reaction [Estradiol inhibits the reaction [the compound results in increased expression of CYP2B6 mRNA]] (PMID 21768169)
- NR1I3 mutant form inhibits the reaction [the compound results in increased expression of CYP2B6 mRNA] (PMID 21768169)
- NR1I3 mutant form inhibits the reaction [Progesterone inhibits the reaction [the compound results in increased expression of CYP2B6 mRNA]] (PMID 21768169)
- NR3C1 protein promotes the reaction [NR1I3 protein affects the reaction [[Dexamethasone co-treated with the compound] results in increased expression of CYP2B6 mRNA]] (PMID 12695351)
- the compound inhibits the reaction [Androstenols inhibits the reaction [NR1I3 protein results in increased expression of CYP2B6 mRNA]] (PMID 10037683)
- [the compound results in increased activity of NR1I3 protein alternative form] which results in increased expression of CYP2B6 mRNA (PMID 17041008)
- [the compound results in increased activity of NR1I3 protein] which results in increased expression of CYP2B6 mRNA (PMID 17041008)
- the compound results in increased expression of and results in increased activity of CYP2B6 protein (PMID 12695351, 15802389)
- [Progesterone co-treated with Estradiol] inhibits the reaction [the compound results in increased expression of CYP2B6 mRNA] (PMID 21768169)
- Progesterone inhibits the reaction [the compound results in increased expression of CYP2B6 mRNA] (PMID 21768169)
- CYP2C19 gene polymorphism results in decreased metabolism of the compound (PMID 16789993)
- CYP2C19 protein results in increased metabolism of the compound (PMID 16789993)
- CYP2C9 gene polymorphism affects the metabolism of the compound (PMID 17304159)
- Estradiol inhibits the reaction [the compound results in increased expression of CYP2C9 mRNA] (PMID 21768169)
- Ketoconazole inhibits the reaction [the compound results in increased expression of CYP2C9 mRNA] (PMID 16608920)
- NR1I3 mutant form inhibits the reaction [Estradiol inhibits the reaction [the compound results in increased expression of CYP2C9 mRNA]] (PMID 21768169)
- NR1I3 mutant form inhibits the reaction [the compound results in increased expression of CYP2C9 mRNA] (PMID 21768169)
- NR1I3 mutant form inhibits the reaction [Progesterone inhibits the reaction [the compound results in increased expression of CYP2C9 mRNA]] (PMID 21768169)
- the compound results in increased activity of and results in increased expression of CYP2C9 protein (PMID 19202563)
- the compound results in increased expression of and results in increased activity of CYP2C9 protein (PMID 15802389)
- [Progesterone co-treated with Estradiol] inhibits the reaction [the compound results in increased expression of CYP2C9 mRNA] (PMID 21768169)
- Progesterone inhibits the reaction [the compound results in increased expression of CYP2C9 mRNA] (PMID 21768169)
- Meclizine inhibits the reaction [[the compound results in increased activity of NR1I3 protein] which results in increased expression of CYP3A11 mRNA] (PMID 15272053)
- [the compound results in increased activity of NR1I3 protein] which results in increased expression of CYP3A11 mRNA (PMID 15272053)
- benzyloxycarbonylleucyl-leucyl-leucine aldehyde inhibits the reaction [the compound results in increased expression of CYP3A4 mRNA] (PMID 24224465)
- [Celsior co-treated with the compound] results in increased expression of CYP3A4 mRNA (PMID 15448115)
- Ketoconazole inhibits the reaction [the compound results in increased expression of CYP3A4 mRNA] (PMID 16608920)
- lactacystin inhibits the reaction [the compound results in increased expression of CYP3A4 mRNA] (PMID 24224465)
- [Methylcholanthrene co-treated with Rifampin co-treated with the compound] results in increased expression of CYP3A4 mRNA (PMID 24999631)
- NR1I2 protein affects the reaction [the compound results in increased expression of CYP3A4 mRNA] (PMID 12695340)
- NR3C1 protein promotes the reaction [the compound results in increased expression of CYP3A4 mRNA] (PMID 10219967)
- the compound results in increased expression of and results in increased activity of CYP3A4 protein (PMID 15802389, 15833926)
- [the compound results in increased expression of CYP3A4 protein] which results in decreased abundance of Ethinyl Estradiol (PMID 22524704)
- sodium arsenite inhibits the reaction [the compound results in increased expression of and results in increased activity of CYP3A4 protein] (PMID 15833926)
- sodium arsenite inhibits the reaction [the compound results in increased expression of CYP3A4 mRNA] (PMID 15833926)
- the compound inhibits the reaction [EGF protein results in increased phosphorylation of EGFR protein] (PMID 25625231, 30364229)
- the compound inhibits the reaction [EGF protein results in increased phosphorylation of ELK1 protein] (PMID 25625231)
- Estradiol inhibits the reaction [the compound results in decreased expression of G6PC1 mRNA] (PMID 21768169)
- NR1I3 mutant form inhibits the reaction [Estradiol inhibits the reaction [the compound results in decreased expression of G6PC1 mRNA]] (PMID 21768169)
- NR1I3 mutant form inhibits the reaction [the compound results in decreased expression of G6PC1 mRNA] (PMID 21768169)
- NR1I3 mutant form inhibits the reaction [Progesterone inhibits the reaction [the compound results in decreased expression of G6PC1 mRNA]] (PMID 21768169)
- [Progesterone co-treated with Estradiol] inhibits the reaction [the compound results in decreased expression of G6PC1 mRNA] (PMID 21768169)
- Progesterone inhibits the reaction [the compound results in decreased expression of G6PC1 mRNA] (PMID 21768169)
- Ketoconazole inhibits the reaction [the compound results in increased expression of GSTA1 mRNA] (PMID 16608920)
- the compound results in increased expression of and results in increased activity of HIF1A protein (PMID 23528251)
- MIR122 mRNA affects the reaction [the compound affects the localization of NR1I3 protein] (PMID 22815988)
- the compound inhibits the reaction [lipopolysaccharide, Escherichia coli O111 B4 results in increased localization of and results in increased activity of NFKB1 protein] (PMID 10700573)
- the compound binds to and results in increased activity of NR1I2 protein (PMID 14977870, 15039302)
- benzyloxycarbonylleucyl-leucyl-leucine aldehyde inhibits the reaction [the compound affects the localization of NR1I3 protein] (PMID 24224465)
- Estradiol inhibits the reaction [the compound results in increased activity of NR1I3 protein] (PMID 21768169)
- Ketoconazole inhibits the reaction [the compound results in increased activity of NR1I3 protein] (PMID 16819505)
- lactacystin inhibits the reaction [the compound affects the localization of NR1I3 protein] (PMID 24224465)
- NR1I3 mutant form inhibits the reaction [Estradiol inhibits the reaction [the compound results in decreased expression of SREBF1 mRNA]] (PMID 21768169)
- NR1I3 mutant form inhibits the reaction [the compound results in decreased expression of SREBF1 mRNA] (PMID 21768169)
- NR1I3 mutant form inhibits the reaction [Progesterone inhibits the reaction [the compound results in decreased expression of SREBF1 mRNA]] (PMID 21768169)
- [Progesterone co-treated with Estradiol] inhibits the reaction [the compound results in increased activity of NR1I3 protein] (PMID 21768169)
- Progesterone inhibits the reaction [the compound results in increased activity of NR1I3 protein] (PMID 21768169)
- Estradiol inhibits the reaction [the compound results in decreased expression of PCK1 mRNA] (PMID 21768169)
- [Progesterone co-treated with Estradiol] inhibits the reaction [the compound results in decreased expression of PCK1 mRNA] (PMID 21768169)
- Progesterone inhibits the reaction [the compound results in decreased expression of PCK1 mRNA] (PMID 21768169)
- the compound inhibits the reaction [lipopolysaccharide, Escherichia coli O111 B4 results in increased localization of and results in increased activity of RELA protein] (PMID 10700573)
- Estradiol inhibits the reaction [the compound results in decreased expression of SCD1 mRNA] (PMID 21768169)
- [Progesterone co-treated with Estradiol] inhibits the reaction [the compound results in decreased expression of SCD1 mRNA] (PMID 21768169)
- Progesterone inhibits the reaction [the compound results in decreased expression of SCD1 mRNA] (PMID 21768169)
- the compound inhibits the reaction [SLC2A1 protein results in increased uptake of 3-O-Methylglucose] (PMID 10590023)
- the compound promotes the reaction [SLC2A1 gene polymorphism results in decreased uptake of 3-O-Methylglucose] (PMID 10590023)
- Estradiol inhibits the reaction [the compound results in decreased expression of SREBF1 mRNA] (PMID 21768169)
- [Progesterone co-treated with Estradiol] inhibits the reaction [the compound results in decreased expression of SREBF1 mRNA] (PMID 21768169)
- Progesterone inhibits the reaction [the compound results in decreased expression of SREBF1 mRNA] (PMID 21768169)
- [the compound results in increased activity of UGT1A4 protein] which results in increased glucuronidation of Lamotrigine (PMID 19845433)

Effects on cell and tissue processes:
- [MYC protein co-treated with HRAS protein mutant form] inhibits the reaction [the compound results in increased apoptotic process], in Hepatocytes, Cell Line, Transformed (PMID 9230198)
- the compound affects ATP metabolic process, in Hep G2 Cells (PMID 32949729)
- the compound affects ATP metabolic process, in Induced Pluripotent Stem Cells (PMID 32949729)
- the compound affects ATP metabolic process, in Neural Stem Cells (PMID 32949729)
- [the compound affects ATP metabolic process] which results in decreased abundance of Adenosine Triphosphate, in Hep G2 Cells (PMID 32949729)
- [the compound affects ATP metabolic process] which results in decreased abundance of Adenosine Triphosphate, in Induced Pluripotent Stem Cells (PMID 32949729)
- [the compound affects ATP metabolic process] which results in decreased abundance of Adenosine Triphosphate, in Neural Stem Cells (PMID 32949729)
- the compound promotes the reaction [[IL6 protein co-treated with HGF protein co-treated with TGFA protein] results in increased DNA biosynthetic process], in Hepatocytes, Cells, Cultured (PMID 27530964)
- the compound promotes the reaction [[Mitoxantrone affects import into cell] which results in decreased uptake of Neutral Red], in Myocytes, Cardiac, Cell Line (PMID 36216988)
- the compound results in increased negative regulation of cell population proliferation, in Hep G2 Cells (PMID 32949729)
- the compound results in increased negative regulation of cell population proliferation, in Induced Pluripotent Stem Cells (PMID 32949729)
- the compound results in increased negative regulation of cell population proliferation, in Neural Stem Cells (PMID 32949729)
- the compound results in increased oxidoreductase activity, acting on paired donors, with incorporation or reduction of molecular oxygen, reduced flavin or flavoprotein as one donor, and incorporation of one atom of oxygen, in Hepatocytes, Cells, Cultured (PMID 29425889)
- the compound results in increased positive regulation of protein import into nucleus, in Hepatocytes, Cells, Cultured (PMID 23439660)
- [the compound results in increased positive regulation of protein import into nucleus] which affects the localization of NR1I3 protein, in Hepatocytes, Cells, Cultured (PMID 23439660)
- the compound results in decreased xenobiotic metabolic process, in Myocytes, Cardiac, Cell Line (PMID 24021950)
- [the compound results in decreased xenobiotic metabolic process] which results in decreased hydroxylation of Terfenadine, in Myocytes, Cardiac, Cell Line (PMID 24021950)
- the compound results in increased xenobiotic metabolic process (PMID 25745819)
- the compound results in increased xenobiotic metabolic process, in Liver, Cell Line, Tumor (PMID 35597399)
- [the compound results in increased xenobiotic metabolic process] which results in increased metabolism of perampanel, in Liver, Cell Line, Tumor (PMID 35597399)
- [the compound results in increased xenobiotic metabolic process] which results in increased metabolism of stiripentol, in Liver, Cell Line, Tumor (PMID 35597399)

Compound: Phenobarbital (MeSH D010634)
